Relations of Homo sapiens GSTK1 in Recon X, through Pathway Commons
The pairs below are inferred automatically from reactions and complexes. Any citations are for those, not for the pair itself.

GSTK1 catalyses a step that follows the step catalysed by DHRS4 [PMID 8244977, 9799565, 9862787, 11368003]; EPHX2 [PMID 3942774, 9755286]; GPX4 [PMID 2377602, 3942774, 8244977, 9380738, 9705753, 9755286 and 5 more]; GSR [PMID 31912, 237878, 923580, 4380255, 4448168, 8244977 and 13 more]; GSTZ1 [PMID 8244977, 9380738, 9705753, 9755286, 10409626, 12119004]; HAGH [PMID 8244977, 8550579, 9380738, 9705753, 9755286, 10409626 and 2 more]; MECR [PMID 8244977, 9380738, 9639574, 9705753, 9755286, 10409626 and 3 more]; MGST1 [PMID 8244977, 9380738, 9705753, 9755286, 10409626, 12119004]; PECR [PMID 8244977, 9380738, 9639574, 9705753, 9755286, 10409626 and 3 more]; PRDX3 [PMID 8244977, 9380738, 9705753, 9755286, 10409626, 12119004 and 1 more].
GSTK1 catalyses a step that precedes the step catalysed by DHRS4 [PMID 8244977, 9799565, 9862787, 11368003]; EPHX2 [PMID 3942774, 9755286]; GPX4 [PMID 2377602, 3942774, 8244977, 9380738, 9705753, 9755286 and 5 more]; GSR [PMID 31912, 237878, 4380255, 8244977, 8981046, 9380738 and 7 more]; GSTZ1 [PMID 8244977, 9380738, 9705753, 9755286, 10409626, 12119004]; MECR [PMID 8244977, 9380738, 9639574, 9705753, 9755286, 10409626 and 3 more]; MGST1 [PMID 8244977, 9380738, 9705753, 9755286, 10409626, 12119004]; PECR [PMID 8244977, 9380738, 9639574, 9705753, 9755286, 10409626 and 3 more]; PRDX3 [PMID 8244977, 9380738, 9705753, 9755286, 10409626, 12119004 and 1 more].
GSTK1 controls consumption of (5Z,9E,14Z)-(8xi,11R,12S)-11,12-epoxy-8-hydroxyicosa-5,9,14-trienoate [PMID 9755286]; 11,12-dihydro-12-oxoleukotriene C4 [PMID 8244977]; 12-dehydro-leukotriene B4(1-) [PMID 8244977]; 17beta-Estradiol-2,3-quinone [PMID 9380738, 9705753]; 17beta-Estradiol-3,4-quinone [PMID 9380738, 12119004]; 2-hydroxyestrone-4-s-glutathione [PMID 9380738]; 4-Hydroxy-17beta-estradiol-2-S-glutathione [PMID 9380738, 12119004]; 5-S-glutathionyl-L-DOPA [PMID 10903891]; 9-Deoxy-delta12-PGD2 [PMID 9755286]; Adrenochrome [PMID 9038184, 9164836]; L-dopachromate [PMID 10903891]; L-dopaquinone [PMID 10903891]; Noradrenochrome [PMID 9038184, 9164836]; S-(9-deoxy-delta9,12-PGD2)-glutathione [PMID 9755286]; S-(PGA1)-glutathione [PMID 9755286]; dopaminechrome (enol form) [PMID 1885604, 2034681, 2345169, 7587384, 7789971, 8276420 and 14 more]; dopaminoquinone [PMID 9164836, 10903891]; estra-1(10),4-diene-2,3,17-trione [PMID 9380738, 12119004]; estra-1,5(10)-diene-3,4,17-trione [PMID 9380738, 12119004]; glutathionate(1-) [PMID 1885604, 2034681, 2345169, 7587384, 7789971, 8244977 and 23 more]; glutathionyl-3-hydroxykynurenine glucoside [PMID 10409626]; prostaglandin A1(1-) [PMID 9755286]; prostaglandin A2 [PMID 9755286]; prostaglandin J2 [PMID 9755286].
GSTK1 controls production of (5Z,9E,14Z)-(8xi,11R,12S)-11,12-epoxy-8-hydroxyicosa-5,9,14-trienoate [PMID 9755286]; 11,12-dihydro-12-oxoleukotriene C4 [PMID 8244977]; 12-dehydro-leukotriene B4(1-) [PMID 8244977]; 17beta-Estradiol-2,3-quinone [PMID 9380738, 9705753]; 17beta-Estradiol-3,4-quinone [PMID 9380738, 12119004]; 2-hydroxyestrone-4-s-glutathione [PMID 9380738]; 4-Hydroxy-17beta-estradiol-2-S-glutathione [PMID 9380738, 12119004]; 5-S-glutathionyl-L-DOPA [PMID 10903891]; 9-Deoxy-delta12-PGD2 [PMID 9755286]; Adrenochrome [PMID 9038184, 9164836]; L-dopachromate [PMID 10903891]; L-dopaquinone [PMID 10903891]; Noradrenochrome [PMID 9038184, 9164836]; S-(9-deoxy-delta9,12-PGD2)-glutathione [PMID 9755286]; S-(PGA1)-glutathione [PMID 9755286]; dopaminechrome (enol form) [PMID 1885604, 2034681, 2345169, 7587384, 7789971, 8276420 and 14 more]; dopaminoquinone [PMID 9164836, 10903891]; estra-1(10),4-diene-2,3,17-trione [PMID 9380738, 12119004]; estra-1,5(10)-diene-3,4,17-trione [PMID 9380738, 12119004]; glutathionate(1-) [PMID 1885604, 2034681, 2345169, 7587384, 7789971, 8244977 and 23 more]; glutathionyl-3-hydroxykynurenine glucoside [PMID 10409626]; prostaglandin A1(1-) [PMID 9755286]; prostaglandin A2 [PMID 9755286]; prostaglandin J2 [PMID 9755286].